RHEA:52176: (5Z,8Z,11Z,14Z,17Z)-eicosapentaenoate + reduced [NADPH--hemoprotein reductase] + O2 = 14,15-epoxy-(5Z,8Z,11Z,17Z)-eicosatetraenoate + oxidized [NADPH--hemoprotein reductase] + H2O + H(+)

Participants:
- (5Z,8Z,11Z,14Z,17Z)-eicosapentaenoate [all-cis-5,8,11,14,17-icosapentaenoate]: CHEBI:58562; formula C20H29O2, charge -1; SMILES CC/C=C\C/C=C\C/C=C\C/C=C\C/C=C\CCCC(=O)[O-]
- reduced [NADPH--hemoprotein reductase]: GENERIC:11964; reactive part FMNH2 (CHEBI:57618)
- O2 [dioxygen]: CHEBI:15379; formula O2, charge 0; SMILES O=O
- 14,15-epoxy-(5Z,8Z,11Z,17Z)-eicosatetraenoate [(5Z,8Z,11Z,17Z)-14,15-epoxyicosatetraenoate]: CHEBI:136443; formula C20H29O3, charge -1; SMILES CC/C=C\CC1OC1C/C=C\C/C=C\C/C=C\CCCC(=O)[O-]
- oxidized [NADPH--hemoprotein reductase]: GENERIC:11965; reactive part FMN (CHEBI:58210)
- H2O [water]: CHEBI:15377; formula H2O, charge 0; SMILES O
- H(+) [hydron]: CHEBI:15378; formula H, charge 1; SMILES [H+]
Reaction SMILES (left to right): CC/C=C\C/C=C\C/C=C\C/C=C\C/C=C\CCCC(=O)[O-].CC1=C(C)C=C2C(=C1)NC1=C(NC(=O)NC1=O)N2C[C@H](O)[C@H](O)[C@H](O)COP(=O)([O-])[O-].O=O>>CC/C=C\CC1OC1C/C=C\C/C=C\C/C=C\CCCC(=O)[O-].CC1=C(C)C=C2C(=C1)/N=C1/C(=O)[N-]C(=O)N=C1N2C[C@H](O)[C@H](O)[C@H](O)COP(=O)([O-])[O-].[H]O[H].[H+]
Status: approved, chemically balanced.

Enzymes curated in Swiss-Prot (5 proteins, 3 organisms):
- Homo sapiens (Human): CYP2C8, Cytochrome P450 2C8 (P10632; physiological direction left-to-right; experimental; PMID:15766564); CYP2C9, Cytochrome P450 2C9 (P11712; physiological direction left-to-right; experimental; PMID:15766564)
- Rattus norvegicus (Rat): Cyp2c11, Cytochrome P450 2C11 (P08683; physiological direction left-to-right; experimental; PMID:15766564); Cyp2c23, Cytochrome P450 2C23 (P24470; physiological direction left-to-right; experimental; PMID:15766564)
- Mus musculus (Mouse): Cyp2c23, Cytochrome P450 2C44 (E9Q5K4; physiological direction left-to-right; by similarity)

Literature: PMID:15766564
